Organism: Homo sapiens

Complexes listed under this subunit:
1. HT_DM_Cluster251: SLC37A1, UAP1, UAP1L1, SLC37A3, SLC37A2, [this subunit] [Compleat; PMID 22036573]

Subunit: SCLT1